MNXR164452: abieta-7,13-dien-18-ol hydroxylase

Reaction: 2 a reduced flavin (MNXM728238) + levopimaradienol (MNXM734877) + 2 O2 (MNXM735438) = 2 an oxidized flavin (MNXM729100) + levopimaric acid (MNXM741029) + 3 H2O (WATER)
Not balanced or not checked.
Compounds:
- a reduced flavin (MNXM728238; chebi:62787), C12H11N4O2*, charge 0, SMILES [*]N1C2=CC(C)=C(C)C=C2NC2=C1NC(=O)NC2=O
- levopimaradienol (MNXM734877; metacycM:CPD-8705), C20H32O, charge 0, SMILES CC(C)C1=CC[C@H]2C(=C1)CCC1[C@](C)(CO)CCC[C@@]12C
- O2 (MNXM735438; chebi:15379), O2, charge 0, SMILES O=O
- an oxidized flavin (MNXM729100; chebi:60531), C12H8N4O2*, charge -1, SMILES [*]N1C2=CC(C)=C(C)C=C2N=C2C(=O)[N-]C(=O)N=C21
- levopimaric acid (MNXM741029; metacycM:CPD-8708), C20H29O2, charge -1, SMILES CC(C)C1=CC[C@H]2C(=C1)CCC1[C@](C)(C(=O)[O-])CCC[C@@]12C
- H2O (WATER; mnx:WATER), H2O, charge 0, SMILES [H]O[H]
EC numbers: 1.14.14.145 (abieta-7,13-dien-18-ol hydroxylase)

The same reaction in each source database:
- MetaCyc RXN-19784: levopimaradienol + 2 a reduced [NADPH-hemoprotein reductase] + 2 dioxygen => levopimaric acid + 2 an oxidized [NADPH-hemoprotein reductase] + 3 H2O + H+
